One subsystem of Published model iMA945, a genome-scale metabolic model of an organism that the file does not name: 4 reactions.
The model file names no subsystems; reactions are grouped by the subsystem or pathway that their identifiers have in BiGG, VMH, KEGG or MetaCyc, so a group may be only a fragment of its pathway.

- 4hphac [extracellular] + h [extracellular] -> 4hphac [periplasm] + h [periplasm]. 4-Hydroxyphenylacetate transport (extracellular to periplasm), no gene assigned.
- cellb [periplasm] + pep [cytoplasm] -> 6pgg [cytoplasm] + pyr [cytoplasm]. cellobiose transport via PEP:Pyr PTS (periplasm), no gene assigned.
- h [periplasm] + thymd [periplasm] <-> h [cytoplasm] + thymd [cytoplasm]. thymidine transport in via proton symport, reversible (periplasm), no gene assigned.
- h [periplasm] + ura [periplasm] <-> h [cytoplasm] + ura [cytoplasm]. uracil transport in via proton symport, reversible (periplasm), no gene assigned.

Subsystem: Transport, periplasmatic